Pathway: IMP biosynthesis via de novo pathway
Organism: Halorubrum lacusprofundi (strain ATCC 49239 / DSM 5036 / JCM 8891 / ACAM 34)

Class: Purine metabolism

Sub-pathway: 5-amino-1-(5-phospho-D-ribosyl)imidazole from N(2)-formyl-N(1)-(5-phospho-D-ribosyl)glycinamide
Step 1 of 2: Phosphoribosylformylglycinamidine synthase subunit PurL, gene purL (Hlac_0471), UniProt B9LT08, EC 6.3.5.3
  N(2)-formyl-N(1)-(5-phospho-beta-D-ribosyl)glycinamide + L-glutamine + ATP + H2O = 2-formamido-N(1)-(5-O-phospho-beta-D-ribosyl)acetamidine + L-glutamate + ADP + phosphate + H(+) [RHEA:17129]
  Location: Cytoplasm
  Function: Part of the phosphoribosylformylglycinamidine synthase complex involved in the purines biosynthetic pathway. Catalyzes the ATP-dependent conversion of formylglycinamide ribonucleotide (FGAR) and glutamine to yield formylglycinamidine ribonucleotide (FGAM) and glutamate. The FGAM synthase complex is composed of three subunits. PurQ produces an ammonia molecule by converting glutamine to glutamate. PurL transfers the ammonia molecule to FGAR to form FGAM in an ATP-dependent manner. PurS interacts with PurQ and PurL and is thought to assist in the transfer of the ammonia molecule from PurQ to PurL.
  Evidence for the pathway: by sequence model

Sub-pathway: IMP from 5-formamido-1-(5-phospho-D-ribosyl)imidazole-4-carboxamide
Step 1 of 1: IMP cyclohydrolase, gene purO (Hlac_2704), UniProt B9LU81, EC 3.5.4.10
  IMP + H2O = 5-formamido-1-(5-phospho-D-ribosyl)imidazole-4-carboxamide [RHEA:18445]
  Evidence for the pathway: by sequence model
